Possible Homo sapiens genes, matched automatically to the figure's text: ACE2, ACE, TLR4, STAT3

Caption: Relationship between PAI-1 and IL-6 after SARS-Co-2 infection. SARS-CoV-2 binds to ACE-2 on the target cell surface, resulting in the loss of ACE-2. ACE-2 is a negative regulator that works by activating tPA. ACE-2 deficiency loses the effective ACE-2/angiotensin (1–7)/Mas receptor axis and increases the level of Ang1. ACE converts Ang I to Ang II and decreases tPA activity, causing endothelial cells and smooth muscle cells to synthesize and release PAI-1. Ang II binds to AT1/AT2 to break the balance of PAI-1/tPA to its prethrombotic state. Elevated levels of PAI-1 in severely and critically ill COVID-19 patients may upregulate IL-6 expression through TLR4/NF-κB pathway and activate macrophages to upregulate IL-6 and TNF-α expression. At the same time, TNF-α can also upregulate PAI-1 expression. IL-6 upregulates the expression of PAI-1 via STAT3/miR-29a.
Paper: A Vicious Cycle: In Severe and Critically Ill COVID-19 Patients. Peifeng Huang, et al. Front Immunol. 2022;13:930673. PMC9240200, F2
Pathway figure: Vicious Cycle: In Severe and Critically Ill COVID-19 Patients
